Organism: Homo sapiens

Subunits:
Histone acetyltransferase p300 (EP300, UniProt Q09472), EC 2.3.1.48. Functions as histone acetyltransferase and regulates transcription via chromatin remodeling. Acetylates all four core histones in nucleosomes. Histone acetylation gives an epigenetic tag for transcriptional activation. Mediates cAMP-gene regulation by binding specifically to phosphorylated CREB protein. Also functions as acetyltransferase for nonhistone targets. Acetylates 'Lys-131' of ALX1 and acts as its coactivator in the presence of CREBBP. Acetylates SIRT2 and is proposed to indirectly increase the transcriptional activity of TP53 through acetylation and subsequent attenuation of SIRT2 deacetylase function. Acetylates HDAC1 leading to its inactivation and modulation of transcription. Acts as a TFAP2A-mediated transcriptional coactivator in presence of CITED2. Plays a role as a coactivator of NEUROD1-dependent transcription of the secretin and p21 genes and controls terminal differentiation of cells in the intestinal epithelium. Promotes cardiac myocyte enlargement. Can also mediate transcriptional repression. Binds to and may be involved in the transforming capacity of the adenovirus E1A protein. In case of HIV-1 infection, it is recruited by the viral protein Tat. Regulates Tat's transactivating activity and may help inducing chromatin remodeling of proviral genes. Acetylates FOXO1 and enhances its transcriptional activity.
Inhibitor of growth protein 1 (ING1, UniProt Q9UK53). Cooperates with p53/TP53 in the negative regulatory pathway of cell growth by modulating p53-dependent transcriptional activation. Implicated as a tumor suppressor gene.
Proliferating cell nuclear antigen (PCNA, UniProt P12004)

Enzyme or complex: ING1-p300-PCNA complex